# L-cysteine degradation II (LCYSDEG-PWY)

Organism: Pseudomonas aeruginosa PAO1
Source: PAMDB

## Proteins
probable cystathionine gamma-lyase cystathionase; gamma-cystathionase; cysteine desulfhydrase; cystine desulfhydrase; homoserine dehydratase; homoserine deaminase (PA0400)

## Metabolites
H2O; pyruvate; ammonium; 2-iminopropanoate; L-cysteine; H+; 2-aminoprop-2-enoate; hydrogen+sulfide